ModelSEED model template for fungi. Each reaction is followed by the functional roles that bring it into a model.

L-Citramalyl-CoA <=> Pyruvate + Acetyl-CoA (rxn00177; conditional)
  requires: malyl-CoA lyase (EC 4.1.3.24) OR citramalyl-CoA lyase (EC 4.1.3.25)
ATP + CoA + Citrate <=> ADP + Phosphate + Acetyl-CoA + Oxaloacetate (rxn00257; conditional)
  requires: Citrate lyase, subunit 1 (EC 2.3.3.8) OR Citrate lyase, subunit 2 (EC 2.3.3.8)
(3S)-Citryl-CoA <=> Acetyl-CoA + Oxaloacetate (rxn00259; conditional)
Succinyl-CoA + L-Malate <=> Succinate + Malyl-CoA (rxn00286; conditional)
FAD + Succinate => Fumarate + FADH2 (rxn00288; conditional)
  requires: Succinate dehydrogenase cytochrome b-556 subunit OR Fumarate reductase flavoprotein subunit (EC 1.3.99.1) OR (Succinate dehydrogenase flavoprotein subunit (EC 1.3.99.1) AND Succinate dehydrogenase cytochrome b558 subunit AND Succinate dehydrogenase iron-sulfur protein (EC 1.3.99.1)) OR Succinate dehydrogenase hydrophobic membrane anchor protein OR Fumarate reductase subunit C OR Fumarate reductase subunit D
NADPH + H+ + Acrylyl-CoA <=> NADP + Propionyl-CoA (rxn00668; conditional)
ATP + CoA + Citrate <=> ADP + Phosphate + (3S)-Citryl-CoA (rxn00971; conditional)
  requires: citrate---CoA ligase (EC 6.2.1.18)

Name of this pathway: Carbon fixation pathways in prokaryotes